Pathway figure: Selected P5 and/or P10 enriched pathways
Paper: Hypoxia-Ischemia Induced Age-Dependent Gene Transcription Effects at Two Development Stages in the Neonate Mouse Brain. Nicolas Dupré, et al. Front Mol Neurosci. 2020;13:587815. PMC7738628, F5
Possible Homo sapiens genes, matched automatically to the figure's text: FAS, DUSP10, MAP2K6, MAPT, HSPB2, HSPB1, CNTF, DDIT3, SRF, HMOX1, CALB1, TNFRSF1A, MYD88, GABRA2, GABRB2, CD79B, SYK, PTPN6, BTK, CD40, NFATC2, BDNF, PYCARD, CD86, GSK3B, GABRB1, INPP5D, GLUL, JUN, GABRA4, GRIN2B, PLA2G5, GABRD, CD200, GRIA1, PLA2G4A, NTF3, PIK3C2B, GRIN1, PIK3R1, PRKCA, MTOR, ATF4, ACVR2B, GABRG2, FOS, HLA-A, MAP3K8, MAP3K9, EGR1
Possible Mus musculus genes, matched automatically to the figure's text: Fas, Dusp10, Map2k6, Mapt, Hspb2, Hspb1, Cntf, H33, Ddit3, Srf, Creb5, Hmox1, Tir2, Calb1, Tnfrsf1a, Myd88, Gabra2, Gabrb2, Cd79b, Syk, Ptpn6, Btk, Cd40, Nfatc2, Bdnf, Pycard, Cd86, Gsk3b, Gabrb1, Inpp5d, Glul, Jun, Gabra4, Grin2b, Pla2g5, Gabrd, Cd200, Gria1, Pla2g4a, Ntf3, Pik3c2b, Grin1, Pik3r1, Prkca, Mtor, Atf4, Acvr2b, Gabrg2, Fos, Map3k8, Map3k9, Egr1

Caption: Schematic representation of selected P5 and/or P10 enriched pathways. (A) “Neuroinflammation signaling pathway” representation of age-specific and common numbers of genes affected in the pathway at P5 (orange circle) and/or P10 (blue circle). Genes contributing to enrichment, induced or repressed (green characters) were indicated at the different time points they were detected. Colored backgrounds refer to their regulation kinetics. Bold characters indicate genes identified in both P5 and P10 brains. (B,C) Schematic representation of Ingenuity pathways enriched at P5 and P10 (B; P38-MAP signaling) or P10 only (C; B-lymphocyte signaling). The genes detected to enrich the pathways are indicated on age dependent colored background.
